Ligand: [125I]relaxin-3 (human)
Type: peptide

Targets:
- RXFP3 [RXFP3] (agonist, full agonist; pKd 9.5; human; PMID 14522968)
- RXFP4 [RXFP4] (agonist, full agonist; pKd 8.7-9.7; human; PMID 14522967)